Ortholog: collagen type V/XI/XXIV/XXVII, alpha
KEGG ortholog K19721
Symbol: COL5AS

Pathways
Cytoskeleton in muscle cells (map04820)
Protein digestion and absorption (map04974)

Diseases
Ossification of the posterior longitudinal ligament of spine (H00431)
Deafness, autosomal dominant (H00604)
Deafness, autosomal recessive (H00605)
Ehlers-Danlos syndrome (H00802)
Vitreoretinal degeneration (H00805)
Stickler syndrome (H02072)
Oto-spondylo-megaepiphyseal dysplasia (H02079)
Fibrochondrogenesis (H02080)
Marshall syndrome (H02081)
Steel syndrome (H02300)
Intervertebral disc disease (H02539)
Multifocal fibromuscular dysplasia (H02719)

Functional classification
KEGG Orthology (KO) > Brite Hierarchies > Protein families: signaling and cellular processes > Glycosaminoglycan binding proteins
Glycosaminoglycan binding proteins > Heparan sulfate / Heparin > Extracellular matrix molecules

Genes in model organisms
Homo sapiens (human): COL5A1, COL5A2, COL11A1, COL11A2, COL24A1, COL5A3, COL27A1
Mus musculus (house mouse): Col11a1, Col11a2, Col5a1, Col5a2, Col27a1, Col5a3, Col24a1
Rattus norvegicus (rat): Col11a1, Col11a2, Col27a1, Col24a1, Col5a3, Col5a2, Col5a1
Danio rerio (zebrafish): si:dkey-61l1.4, col27a1a, col5a2b, col5a3a, col5a1, col5a3b, col11a1b, col27a1b, col11a2, si:ch211-196i2.1, col5a2a, col11a1a

Cross-references
GO: 0030020

References
Andrikopoulos K et al. Localization of pro-alpha 2(V) collagen transcripts in the tissues of the developing mouse embryo. Dev Dyn 195:113-20 (1992) PMID:1297453
Christiansen HE et al. Critical early roles for col27a1a and col27a1b in zebrafish notochord morphogenesis, vertebral mineralization and post-embryonic axial growth. PLoS One 4:e8481 (2009) doi:10.1371/journal.pone.0008481
Gordon MK and Hahn RA. Collagens. Cell Tissue Res 339:247-57 (2010) doi:10.1007/s00441-009-0844-4
Koch M et al. Collagen XXIV, a vertebrate fibrillar collagen with structural features of invertebrate collagens: selective expression in developing cornea and bone. J Biol Chem 278:43236-44 (2003) doi:10.1074/jbc.M302112200
